Pathway: phosphatidylethanolamine biosynthesis
Organism: Francisella tularensis subsp. holarctica (strain FTNF002-00 / FTA)

Class: Phospholipid metabolism

Sub-pathway: phosphatidylethanolamine from CDP-diacylglycerol
Step 2 of 2: Phosphatidylserine decarboxylase proenzyme, gene psd (FTA_0476), UniProt A7NAF0, EC 4.1.1.65
  a 1,2-diacyl-sn-glycero-3-phospho-L-serine + H(+) = a 1,2-diacyl-sn-glycero-3-phosphoethanolamine + CO2 [RHEA:20828]
  Cofactors: pyruvate
  Location: Cell membrane; Peripheral membrane protein
  Function: Catalyzes the formation of phosphatidylethanolamine (PtdEtn) from phosphatidylserine (PtdSer).
  Evidence for the pathway: by sequence model
